Target: YY1AP1
Organism: Homo sapiens
Identifier: Q9H869
Protein name: YY1-associated protein 1

Regulation collected from pathway and interaction resources:
Signalling regulators without a cited paper, each acts on YY1AP1: STK38 [PhosphoPoint]
AR (Androgen receptor) regulates transcription of YY1AP1 [HTRIdb; PMID 20610535]
Binding partners, no direction known: ATXN1 [HPRD, Lit-BM-17, SPIKE; PMID 16713569]; EWSR1 [HPRD, SPIKE; PMID 16189514, 16713569]; MAPK14 [Lit-BM-17, SPIKE; PMID 20936779, 21988832]; SS18L2 [HINT, HuRI, IntAct; PMID 33961781, 35016035, 32296183]; YY1 [HINT, IntAct; PMID 14744866, 27939641]

Intercellular roles and location: intracellular